Regulated operon: comER
Organism: Bacillus subtilis 168
Source: DBTBS 4.1

Genes
Genes Synonyms Direction Genome position Function COG ID
comER comED + 2641214..2642035 COG0345E

Operon evidence: S1 nuclease mapping
Reference: Hahn J, et al. (1993)
Comments: S1 nuclease mapping showed that transcription ends near the indicated stem-loop.

Promoters

No Data

Terminator

Terminator sequence Absolute position Position from stop codon Free energy [kcal/mol] Downstream of
AAAAACCATCGTTTTAGGAAACGATGGTTTTTGATTTCTGCG
     >>>>>>>>>    <<<<<<<<<
2642093..2642114
58..79
-12.4
comER
